# FHF complex

Organism: Homo sapiens
Source: CORUM
Cell line: human embryonic kidney 293T cells
Purification: molecular sieving
Reference: PMID 18799622

Hook proteins as well as FTS interact with members of both the class B and class C components of the homotypic vesicular protein sorting (HOPS) complex.

Subunits (5):
- AKTIP (AKT interacting protein): AKT-interacting protein
- FHIP1B (FHF complex subunit HOOK interacting protein 1B): FHF complex subunit HOOK-interacting protein 1B
- HOOK1 (hook microtubule tethering protein 1): Protein Hook homolog 1
- HOOK2 (hook microtubule tethering protein 2): Protein Hook homolog 2
- HOOK3 (hook microtubule tethering protein 3): Protein Hook homolog 3

Functions: vesicle fusion; vesicle-mediated transport; endosomal transport
